E;L;M;O
Organism: Homo sapiens
Source: CancerGeneCensus, tissue type

Members (12):
- CDKN2A, CUX1, IRS4, KIT, KRAS, MDM2, NBN, PTEN, RB1, STAG2, TP53, WRN